One subsystem of OptFlux repository model iCyn731, a genome-scale metabolic model of an organism that the file does not name: 1 reaction and 5 genes.
The model file names no subsystems; reactions are grouped by the subsystem or pathway that their identifiers have in BiGG, VMH, KEGG or MetaCyc, so a group may be only a fragment of its pathway.

- H+ + ATP + CoA + ddca → PPi + AMP + Lauroyl-CoA in the cytosol. fatty-acid--CoA ligase (dodecanoate), peroxisomal (EC 6.2.1.3), encoded by Cyan7425_1330 or Cyan7425_2876 or Cyan7425_4979 or Cyan7425_0001 or Cyan7425_3066.

Subsystem: superpathway of fatty acid biosynthesis II (plant)